Propane (cpd31345) in ModelSEED biochemistry

formula C3H8, charge 0, mass 44.0626; SMILES CCC; InChIKey ATUOYWHBWRKTHZ-UHFFFAOYSA-N

Synonyms: CH3-CH2-CH3; E944; Propan

KEGG C20783; MetaCyc CPD-18984; ChEBI 32879

Consumed in:
- NADH + O2 + H+ + Propane => H2O + NAD + 2-Propanol (rxn40441, EC 1.14.13.227)
- NADH + O2 + H+ + Propane => H2O + NAD + Optal (rxn47700)